Pathway figure: Role of Beta-catenin in the wingless/Wnt nuclear signaling pathway
Paper: Chlamydia trachomatis Disrupts N-Cadherin-Dependent Cell-Cell Junctions and Sequesters β-Catenin in Human Cervical Epithelial Cells  . Walter C. Prozialeck, et al. Infect Immun. 2002 May;70(5):2605-2613. PMC127927, FIG. 6
Possible Homo sapiens genes, matched automatically to the figure's text: CDH12, CDH10, CDH11, CDH7, WNT7A, WNT6, WNT7B, CDH9, CDH4, CDH13, WNT5A, CDH5, CDH15, WNT16, WNT3, CDH6, CDH3, WNT8A, CDH17, CDH16, CDH24, CDH2, CDH22, WNT2, GSK3B, WNT4, WNT9A, CDH1, CDH18, CDH8, WNT10B, WNT3A, WNT11, CDH19, CDH20, WNT1, WNT9B, WNT2B, AXIN2, WNT5B, APC, WNT10A, AXIN1, WNT8B

Caption: Role of β-catenin in the wingless/Wnt nuclear signaling pathway.
